Relations of Homo sapiens MIR9-3HG in Comparative Toxicogenomics Database, through Pathway Commons

MIR9-3HG is affected by 4,4'-sulfonyldiphenol [PMID 31601247]; acrylamide [PMID 32763439]; aflatoxin B1 [PMID 27153756]; aristolochic acid A [PMID 33212167]; benzo[a]pyrene [PMID 27901495]; benzo[e]pyrene [PMID 30157460]; bisphenol A [PMID 31601247]; butanal [PMID 26079696]; methapyrilene [PMID 30157460]; sodium arsenite [PMID 34032870]; valproic acid [PMID 25979313].